MNXR163255: Metabolism (Formation/Degradation) of ValTrpPhe

Reaction: L-valine + L-tryptophan + L-phenylalanine = Valyl-Tryptophanyl-Phenylalanine + 2 H2O
Mass and charge balanced.
Compounds:
- L-valine (MNXM199; chebi:57762), C5H11NO2, charge 0, SMILES CC(C)[C@H]([NH3+])C(=O)[O-]
- L-tryptophan (MNXM741553; chebi:57912), C11H12N2O2, charge 0, SMILES [NH3+][C@@H](CC1=CNC2=C1C=CC=C2)C(=O)[O-]
- L-phenylalanine (MNXM741664; chebi:58095), C9H11NO2, charge 0, SMILES [NH3+][C@@H](CC1=CC=CC=C1)C(=O)[O-]
- Valyl-Tryptophanyl-Phenylalanine (MNXM744980; biggM:valtrpphe), C25H30N4O4, charge 0, SMILES CC(C)[C@@H](N)C(=O)N[C@@H](CC1=CNC2=C1C=CC=C2)C(=O)N[C@H](CC1=CC=CC=C1)C(=O)O
- H2O (WATER; mnx:WATER), H2O, charge 0, SMILES [H]O[H]

The same reaction in each source database:
- BiGG VALTRPPHEr (Metabolism (Formation/Degradation) of ValTrpPhe): L-Phenylalanine + L-Tryptophan + L-Valine = 2 H2O H2O + Valyl-Tryptophanyl-Phenylalanine
